RHEA:72219: 3 hydrogencarbonate(out) + Na(+)(out) = 3 hydrogencarbonate(in) + Na(+)(in)

Participants:
- 3 x hydrogencarbonate (outside): CHEBI:17544; formula CHO3, charge -1; SMILES O=C([O-])O
- Na(+) [sodium(1+)] (outside): CHEBI:29101; formula Na, charge 1; SMILES [Na+]
- 3 x hydrogencarbonate (inside): CHEBI:17544; formula CHO3, charge -1; SMILES O=C([O-])O
- Na(+) [sodium(1+)] (inside): CHEBI:29101; formula Na, charge 1; SMILES [Na+]
Reaction SMILES (left to right): O=C([O-])O.O=C([O-])O.O=C([O-])O.[Na+]>>O=C([O-])O.O=C([O-])O.O=C([O-])O.[Na+]
Status: approved, transport across a membrane, chemically balanced.
Cross-references: Reactome R-HSA-425483.4; Reactome R-HSA-8878664.5

Enzymes curated in Swiss-Prot (10 proteins, 7 organisms):
- Ambystoma tigrinum (Eastern tiger salamander): SLC4A4, Electrogenic sodium bicarbonate cotransporter 1 (O13134; experimental; PMID:9163427)
- Bos taurus (Bovine): SLC4A4, Electrogenic sodium bicarbonate cotransporter 1 (Q9GL77; experimental; PMID:11029313)
- Homo sapiens (Human): SLC4A5, Electrogenic sodium bicarbonate cotransporter 4 (Q9BY07; experimental; PMID:26447209); SLC4A4, Electrogenic sodium bicarbonate cotransporter 1 (Q9Y6R1; experimental; PMID:10069984, PMID:11744745, PMID:12411514, PMID:12730338, PMID:12907161, PMID:14567693, PMID:15218065, PMID:15713912, PMID:15817634, PMID:15930088, PMID:16636648, PMID:16769890, PMID:17661077, PMID:23324180, PMID:23636456, PMID:29500354, PMID:9651366)
- Mus musculus (Mouse): Slc4a5, Electrogenic sodium bicarbonate cotransporter 4 (E9Q3M5; experimental; PMID:18588858); Slc4a4, Electrogenic sodium bicarbonate cotransporter 1 (O88343; experimental; PMID:12388213, PMID:19033647)
- Oryctolagus cuniculus (Rabbit): SLC4A4, Electrogenic sodium bicarbonate cotransporter 1 (Q9XSZ4; experimental; PMID:10348822)
- Rattus norvegicus (Rat): Slc4a5, Electrogenic sodium bicarbonate cotransporter 4 (Q6RI88; by similarity); Slc4a4, Electrogenic sodium bicarbonate cotransporter 1 (Q9JI66; experimental; PMID:10648705, PMID:10837348)
- Sus scrofa (Pig): SLC4A4, Electrogenic sodium bicarbonate cotransporter 1 (Q4U116; by similarity)

Literature: PMID:11744745
